Pathway figure: Autophagy contributes to integrin recycling and degradation
Paper: Mechanisms and context underlying the role of autophagy in cancer metastasis. Christopher M. Dower, et al. Autophagy. 2018;14(7):1110-1128. PMC6103720, F4
Text mining of the figure suggests these Homo sapiens genes: FN1, PTK2, SRC, UBB, ULK1, TBC1D14, RAB25

Caption: Autophagy contributes to integrin recycling and degradation. Cell migration is dependent on integrin recycling, where integrins are endocytosed, recycled back to the plasma membrane, or degraded in the lysosome. Canonical integrin recycling is depicted, including short-loop integrin recycling (pink arrows), long-loop integrin recycling (blue arrows), and endosome-mediated trafficking of integrins to the lysosome or to the plasma membrane for exosome secretion (black arrows). The autophagy pathway (green arrows) converges with and contributes to endosomal integrin trafficking pathways at several points, including in the formation of amphisomes, vesicle trafficking from RAB11 recycling endosomes to growing phagophores, and autophagy-mediated delivery of integrins to lysosomes.
